secomilbemycin D
Homo sapiens, Comparative Toxicogenomics Database, MeSH C548487

Secomilbemycin D results in decreased expression of protein:
- ABCB1 (PMID 21458446)
